# Tamoxifen citrate (JP19/USP)
KEGG drug D00966
Also called: Nolvadex (TN); Soltamox (TN)

## Properties
* Formula: C26H29NO. C6H8O7
* Exact mass: 563.2519
* Mol weight: 563.64

## Efficacy
* Antineoplastic, Estrogen receptor agonist/antagonist

## Diseases
* Breast cancer (ER positive)

## Targets
* NR3A (ESR)

## Pathways of the targets
* Estrogen signaling pathway (hsa04915)
* Pathways in cancer (hsa05200)
* Breast cancer (hsa05224)

## Networks
* Breast cancer (nt06270)

## Metabolism
* Enzyme: CYP2D6, CYP3A4

## Class
* Antineoplastic
* DG01585  Estrogen receptor antagonist
* DG01620  Tamoxifene-type antineoplastic
* Hormonal agent
* DG01619  Estrogen receptor antagonist/modulator
* Metabolizing enzyme substrate
* DG01644  CYP2D6 substrate
* DG01633  CYP3A/CYP3A4 substrate
* DG02913  CYP3A4 substrate

## Classification
* Anatomical Therapeutic Chemical (ATC) classification > L ANTINEOPLASTIC AND IMMUNOMODULATING AGENTS > L02 ENDOCRINE THERAPY > L02B HORMONE ANTAGONISTS AND RELATED AGENTS > L02BA Anti-estrogens > L02BA01 Tamoxifen
* USP drug classification > Antineoplastics > Antiestrogens/Modifiers > Estrogen Agonists/ Antagonists > Tamoxifen
* Therapeutic category of drugs in Japan > 4  Agents affecting cellular function > 42  Antineoplastics > 429  Miscellaneous > 4291  Other Antitumors
* Drug groups > Antineoplastic > DG01585  Estrogen receptor antagonist > DG01620  Tamoxifene-type antineoplastic > DG00734  Tamoxifen
* Drug groups > Hormonal agent > DG01619  Estrogen receptor antagonist/modulator > DG00734  Tamoxifen
* Drug groups > Metabolizing enzyme substrate > DG01644  CYP2D6 substrate > DG00734  Tamoxifen
* Drug groups > Metabolizing enzyme substrate > DG01633  CYP3A/CYP3A4 substrate > DG02913  CYP3A4 substrate > DG00734  Tamoxifen
* Drug classes > Antineoplastic > DG01585  Estrogen receptor antagonist
* Target-based classification of drugs > Nuclear receptors > Estrogen like receptors > Estrogen receptor > NR3A (ESR)
* Drugs listed in the Japanese Pharmacopoeia > Chemicals
* Drug metabolizing enzymes and transporters [br08309.html] > Drug metabolizing enzymes
* Pharmacogenomic biomarkers [br08341.html] > Somatic variations in targeted cancer therapies

## Comment
* Active form of prodrug: Endoxifen
* Therapeutic category: 4291
* ATC code: L02BA01
* Chemical structure group: DG00734
* Product (DG00734): D00966<JP/US>

## Cross-references
* CAS: 54965-24-1
* PubChem: 7848029
* ChEBI: 9397
* LigandBox: D00966
* J-GLOBAL: J327.784D
